hsa-miR-519b-5p
Homo sapiens, miRTarBase

Content: experimentally tested microRNA to target interactions; genes are those of the organism named

Weak evidence from HITS-CLIP, PMID 19536157 (5):
C10orf105 MTF1 MTHFD1L PPP1R3E RANBP6

Weak evidence from HITS-CLIP, PMID 23313552 (3):
HOOK3, RABGEF1, ATP11A

Weak evidence from HITS-CLIP, PMID 23824327 (8):
ULBP3, TNFAIP3, TAOK1, SV2C, SLC35G1, TAS2R30, ADH5, DYRK4

Weak evidence from HITS-CLIP, PMID 27418678 (2):
- NFATC3 (nuclear factor of activated T cells 3)
- ATP5PB (ATP synthase peripheral stalk-membrane subunit b)

Weak evidence from PAR-CLIP, PMID 20371350 (9):
AURKA GRPEL2 GTPBP3 RPL41 SLC31A1 TAF7 TEF TOB2 USP45

Weak evidence from PAR-CLIP, PMID 21572407 (7):
- BEND4 (BEN domain containing 4)
- CBX4 (chromobox 4)
- CCNG1 (cyclin G1)
- H3-5 (H3.5 histone)
- PMAIP1 (phorbol-12-myristate-13-acetate-induced protein 1)
- PPP1R12A (protein phosphatase 1 regulatory subunit 12A)
- TJAP1 (tight junction associated protein 1)

Weak evidence from PAR-CLIP, PMID 22012620 (4):
- HEPHL1 (hephaestin like 1)
- PCSK1 (proprotein convertase subtilisin/kexin type 1)
- ZNF566 (zinc finger protein 566)
- EIF4H (eukaryotic translation initiation factor 4H)

Weak evidence from PAR-CLIP, PMID 22100165 (6):
NDUFV3, HPS4, KDM5A, TMEM245, TRPV2, FOXO1

Weak evidence from PAR-CLIP, PMID 23446348 (8):
AMD1, CDC5L, CYGB, H3-3B, MRPL51, MSANTD4, PPP2CA, RPRD2

Weak evidence from PAR-CLIP, PMID 23592263 (1):
- TERF2IP (TERF2 interacting protein)

Weak evidence from PAR-CLIP, PMID 24398324 (1):
NRAS

Weak evidence from PAR-CLIP, PMID 26701625 (4):
GATAD2A ACTG1 ACACA NCAN

Weak evidence from PAR-CLIP, PMID 27292025 (3):
CALM1, OCLN, RPL13A
